MNXR147165: delta2-isopentenyl-diphosphate:tRNA isopentenyltransferase

Reaction: diphosphate (MNXM11) + tRNA containing 6-isopentenyladenosine (MNXM741488) = dimethylallyl diphosphate (MNXM132) + tRNA (MNXM91319)
Not balanced or not checked.
Compounds:
- diphosphate (MNXM11; chebi:33019), HO7P2, charge -3, SMILES [H]OP(=O)([O-])OP(=O)([O-])[O-]
- tRNA containing 6-isopentenyladenosine (MNXM741488; seedM:cpd12546)
- dimethylallyl diphosphate (MNXM132; chebi:57623), C5H9O7P2, charge -3, SMILES CC(C)=CCOP(=O)([O-])OP(=O)([O-])[O-]
- tRNA (MNXM91319; keggC:C00066), C15H25O16P2*3, charge 0, SMILES [*][C@@H]1O[C@H](COP(=O)(O)O[C@H]2[C@@H](O)[C@H]([*])O[C@@H]2COP(=O)(O)O[C@H]2[C@@H](O)[C@H]([*])O[C@@H]2CO)[C@@H](O)[C@H]1O
EC numbers: 2.5.1.75 (tRNA dimethylallyltransferase)

The same reaction in each source database:
- ModelSEED rxn14073 (delta2-isopentenyl-diphosphate:tRNA isopentenyltransferase; R01122): DMAPP + tRNA = PPi + tRNA containing 6-isopentenyladenosine
